WNK1 (WNK lysine deficient protein kinase 1)
Homo sapiens, iPTMnet

Substrates (phosphorylation sites) (8):
- NEDD4L (NEDD4 like E3 ubiquitin protein ligase): S342 (UniProt); S449 (UniProt); PMID 15328345, 18669648
- OXSR1 (oxidative stress responsive kinase 1): T185 (neXtProt); S325 (SIGNOR); T185 (SIGNOR); T185 (UniProt); PMID 16083423, 17190791, 16669787
- PCF11 (PCF11 cleavage and polyadenylation factor subunit): S120 (UniProt); T121 (UniProt); PMID 29196535
- SLC12A6 (solute carrier family 12 member 6): T1048 (neXtProt); T991 (neXtProt); T1048 (SIGNOR); T991 (SIGNOR); PMID 19665974
- SMAD2 (SMAD family member 2): S110 (neXtProt); S260 (neXtProt); S465 (neXtProt); PMID 17392271
- STK39 (serine/threonine kinase 39): S371 (neXtProt); T231 (neXtProt); S371 (SIGNOR); T231 (SIGNOR); T231 (UniProt); PMID 16083423, 16263722, 17190791, 18270262, 16832045
- SYT2 (synaptotagmin 2): T199 (neXtProt); T383 (neXtProt); T199 (SIGNOR); PMID 15350218
- WNK1 (WNK lysine deficient protein kinase 1): S378 (neXtProt); S382 (neXtProt); S382 (SIGNOR); S378 (UniProt); S382 (UniProt); PMID 12374799, 17190791, 18270262, 31656913, 15883153
